Activation of the cGAS–STING signaling pathway to drive innate immune responses
Crosstalk between cGAS–STING signaling and cell death. Ambika M. V. Murthy, et al. Cell Death Differ. 2020 Nov;27(11):2989-3003. PMC7560597, F1

a cGAS is activated by mislocalized DNA in the cytosol by various sources such as self-DNA from damaged mitochondrion or micronucleus, or exogeneous DNA derived from virus, dead cell, and bacterium. Activated cGAS uses ATP and GTP as substrates to catalyze the formation of cGAMP, which acts as a second messenger to activate STING. b Cyclic dinucleotides secreted from bacteria can also activate STING directly. c Activated STING dimerizes and translocates from the ER to the perinuclear region via Golgi to recruit and promote TBK1-IRF3-IκB assembly, which subsequently drives activation of IRF3 and NF-κB to produce IFN and inflammatory cytokines (TNF, IL-6), respectively.

Automatic matches of the figure's words to Homo sapiens gene names (unchecked): CGAS, IRF3, TNF, TBK1
